Ortholog: solute carrier family 34 (sodium-dependent phosphate cotransporter)
KEGG ortholog K14683
Symbol: SLC34A, NPT, nptA

[Pathways]
* Parathyroid hormone synthesis, secretion and action (map04928)
* Mineral absorption (map04978)

[Diseases]
* Hypophosphatemic rickets (H00214)
* Nephrolithiasis/osteoporosis, hypophosphatemic (H00888)
* Fanconi renotubular syndrome (H01198)
* Pulmonary alveolar microlithiasis (H01298)
* Hypercalcemia infantile (H01371)
* Hereditary hypophophatemic rickets with hypercalciuria (H02138)

[Functional classification]
* KEGG Orthology (KO) > Brite Hierarchies > Protein families: signaling and cellular processes > Transporters
* KEGG Orthology (KO) > Brite Hierarchies > Protein families: signaling and cellular processes > Exosome
* Transporters > Solute carrier family (SLC) > SLC34: Type II Na+-phosphate cotransporter
* Exosome > Exosomal proteins > Exosomal proteins of breast milk

[Genes in model organisms]
* Homo sapiens (human): SLC34A2, SLC34A3, SLC34A1
* Mus musculus (house mouse): Slc34a3, Slc34a1, Slc34a2
* Caenorhabditis elegans (nematode): ZK563.2
* Rattus norvegicus (rat): Slc34a3, Slc34a1, Slc34a2
* Danio rerio (zebrafish): slc34a1a, slc34a2b, slc34a1b, slc34a2a

[Cross-references]
* COG: COG1283
* GO: 0015321
* TC: 2.A.58.1

[References]
* Murer H et al. The sodium phosphate cotransporter family SLC34. Pflugers Arch 447:763-7 (2004) doi:10.1007/s00424-003-1072-5
* Magagnin S et al. Expression cloning of human and rat renal cortex Na/Pi cotransport. Proc Natl Acad Sci U S A 90:5979-83 (1993) PMID:8327470
